Abcc12 (MGI:MGI:2441679)
GO-CAM causal activity model. Organism: Mus musculus.

Other statements:
- Abcc12 (located in mitochondrion) [high throughput direct assay: PMID 18614015]